Enrofloxacin
Danio rerio, Comparative Toxicogenomics Database, MeSH D000077422

Interactions in context:
- [Ciprofloxacin co-treated with Ofloxacin co-treated with Norfloxacin co-treated with Enrofloxacin co-treated with Chlortetracycline co-treated with Doxycycline] results in increased activity of ACHE protein (PMID 28496033)
- [Ciprofloxacin co-treated with Ofloxacin co-treated with Norfloxacin co-treated with Enrofloxacin co-treated with Chlortetracycline co-treated with Doxycycline] results in increased expression of AHRRA mRNA (PMID 28496033)
- [Ciprofloxacin co-treated with Ofloxacin co-treated with Norfloxacin co-treated with Enrofloxacin co-treated with Chlortetracycline co-treated with Doxycycline] affects the expression of CKMA mRNA (PMID 28496033)
- [Ciprofloxacin co-treated with Ofloxacin co-treated with Norfloxacin co-treated with Enrofloxacin co-treated with Chlortetracycline co-treated with Doxycycline] results in decreased expression of CYP3A65 mRNA (PMID 28496033)

Effects on cell and tissue processes:
- [Ciprofloxacin co-treated with Ofloxacin co-treated with Norfloxacin co-treated with Enrofloxacin co-treated with Chlortetracycline co-treated with Doxycycline] results in increased creatine kinase activity, in Muscles (PMID 28496033)
- [Ciprofloxacin co-treated with Ofloxacin co-treated with Norfloxacin co-treated with Enrofloxacin co-treated with Chlortetracycline co-treated with Doxycycline] affects creatinine metabolic process, in Muscles (PMID 28496033)
- [Ciprofloxacin co-treated with Ofloxacin co-treated with Norfloxacin co-treated with Enrofloxacin co-treated with Chlortetracycline co-treated with Doxycycline] results in decreased determination of adult lifespan (PMID 28496033)
- [Ciprofloxacin co-treated with Ofloxacin co-treated with Norfloxacin co-treated with Enrofloxacin co-treated with Chlortetracycline co-treated with Doxycycline] affects developmental process, in Embryo, Nonmammalian, Yolk Sac (PMID 28496033)
- [Ciprofloxacin co-treated with Ofloxacin co-treated with Norfloxacin co-treated with Enrofloxacin co-treated with Chlortetracycline co-treated with Doxycycline] affects developmental process, in Embryo, Nonmammalian, Pericardium (PMID 28496033)
- [Ciprofloxacin co-treated with Ofloxacin co-treated with Norfloxacin co-treated with Enrofloxacin co-treated with Chlortetracycline co-treated with Doxycycline] affects developmental process, in Embryo, Nonmammalian, Hair Cells, Auditory, Inner (PMID 28496033)
- [Ciprofloxacin co-treated with Ofloxacin co-treated with Norfloxacin co-treated with Enrofloxacin co-treated with Chlortetracycline co-treated with Doxycycline] results in increased endoplasmic reticulum disassembly, in Liver, Hepatocytes, Endoplasmic Reticulum, Rough (PMID 28496033)
- [Ciprofloxacin co-treated with Ofloxacin co-treated with Norfloxacin co-treated with Enrofloxacin co-treated with Chlortetracycline co-treated with Doxycycline] results in decreased hatching (PMID 28496033)
- [Ciprofloxacin co-treated with Ofloxacin co-treated with Norfloxacin co-treated with Enrofloxacin co-treated with Chlortetracycline co-treated with Doxycycline] results in increased lipid catabolic process, in Liver (PMID 28496033)
- [Ciprofloxacin co-treated with Ofloxacin co-treated with Norfloxacin co-treated with Enrofloxacin co-treated with Chlortetracycline co-treated with Doxycycline] results in increased lipid droplet formation, in Liver, Hepatocytes (PMID 28496033)
- [Ciprofloxacin co-treated with Ofloxacin co-treated with Norfloxacin co-treated with Enrofloxacin co-treated with Chlortetracycline co-treated with Doxycycline] results in increased lysosome organization, in Liver, Hepatocytes (PMID 28496033)
- [[Cadmium co-treated with [Polypropylenes results in increased abundance of Microplastics]] affects metabolic process] which results in decreased abundance of Enrofloxacin, in Intestines (PMID 39288879)
- [[Cadmium co-treated with [Polyvinyl Chloride results in increased abundance of Microplastics]] affects metabolic process] which results in increased abundance of Enrofloxacin, in Intestines (PMID 39288879)
- [[Polyvinyl Chloride results in increased abundance of Microplastics] which affects metabolic process] which results in decreased abundance of Enrofloxacin, in Intestines (PMID 39288879)
- [Ciprofloxacin co-treated with Ofloxacin co-treated with Norfloxacin co-treated with Enrofloxacin co-treated with Chlortetracycline co-treated with Doxycycline] results in decreased mitochondrion organization, in Muscle, Skeletal (PMID 28496033)
- [Ciprofloxacin co-treated with Ofloxacin co-treated with Norfloxacin co-treated with Enrofloxacin co-treated with Chlortetracycline co-treated with Doxycycline] results in decreased mitochondrion organization, in Liver, Hepatocytes (PMID 28496033)
- [Ciprofloxacin co-treated with Ofloxacin co-treated with Norfloxacin co-treated with Enrofloxacin co-treated with Chlortetracycline co-treated with Doxycycline] results in decreased sarcomere organization, in Muscle, Skeletal (PMID 28496033)
- [Ciprofloxacin co-treated with Ofloxacin co-treated with Norfloxacin co-treated with Enrofloxacin co-treated with Chlortetracycline co-treated with Doxycycline] results in decreased sperm motility, in Spermatozoa (PMID 28496033)
